Pathway figure: LumA-R2 samples overexpress genes in the T cell receptor signaling pathway
Paper: Expression and methylation patterns partition luminal-A breast tumors into distinct prognostic subgroups. Dvir Netanely, et al. Breast Cancer Res. 2016;18:74. PMC4936004, Fig. 4
Candidate Homo sapiens genes, from OCR of the figure and alias matching: CTLA4, CD48, LCK, CBL, FYN, CD38, LAT, ITK, GRB2, BCL10, ICOS, CD28

Caption: LumA-R2 samples overexpress genes in the T cell receptor signaling pathway. The list of top 1000 genes differentially expressed in LumA-R1 and LumA-R2 samples was found to be significantly enriched for the pathway genes (p = 1.3e-07). Genes marked in red are overexpressed in LumA-R2 samples. Pathway and graphics were taken from the Kyoto Encyclopedia of Genes and Genomes (KEGG) database
